Protein: Adcy2 (adenylate cyclase 2)
Species: Rattus norvegicus
Database: PhosphoSitePlus regulatory sites
Protein type: Adenylyl cyclase; EC 4.6.1.1; Lyase; Membrane protein, integral; Membrane protein, multi-pass; Nucleotide Metabolism - purine; Transporter; Transporter, aquaporin family
UniProt: P26769

Modified sites with a known effect (4):
- S490 phosphorylation: DGAKMRAsVRMTRYL | function: activity, induced | note: cAMP release | PMID 22906005
- S543 phosphorylation: NRTLRTKsQKKRFEE | domain Adcy_cons_dom | function: activity, induced | note: cAMP release | PMID 22906005
- S871 phosphorylation: AEHFLARsLKNEELY | function: activity, induced | PMID 9366262
- T1057 phosphorylation: QTLGYTCtCRGIINV | domain Guanylate_cyc | function: activity, induced | PMID 9366262
